Bacillus subtilis 168: enzymatic reactions outside pathways, EC 1.18

Source: BsubCyc

Reactions:
- 2 reduced ferredoxin [iron-sulfur] cluster + NADP+ + H+ <=> 2 oxidized ferredoxin [iron-sulfur] cluster + NADPH (EC 1.18.1.2; 1.18.1.2-RXN)
   enzyme: ferredoxin-NADP+ reductase, encoded by yumC (BSU32110)
- an oxidized flavodoxin + NADPH + H+ <=> a reduced flavodoxin + NADP+ (EC 1.18.1.2; FLAVONADPREDUCT-RXN)
   enzyme: ferredoxin-NADP+ reductase, encoded by yumC (BSU32110)
